Pathway: coenzyme F420 biosynthesis
Organism: Methanohalophilus mahii (strain ATCC 35705 / DSM 5219 / SLP)

Class: Cofactor biosynthesis

Member: 2-phospho-L-lactate guanylyltransferase, gene cofC (Mmah_1611), UniProt D5E7G9, EC 2.7.7.68
  (2S)-2-phospholactate + GTP + H(+) = (2S)-lactyl-2-diphospho-5'-guanosine + diphosphate [RHEA:63424]
  Evidence for the pathway: by sequence model
